Peptidoglycan recycling in Bacillus cereus (strain ZK / E33L)

Class: Cell wall biogenesis

Member: Anhydro-N-acetylmuramic acid kinase, gene anmK (BCE33L2214), UniProt Q63BB2, EC 2.7.1.170
  1,6-anhydro-N-acetyl-beta-muramate + ATP + H2O = N-acetyl-D-muramate 6-phosphate + ADP + H(+) [RHEA:24952]
  Function: Catalyzes the specific phosphorylation of 1,6-anhydro-N-acetylmuramic acid (anhMurNAc) with the simultaneous cleavage of the 1,6-anhydro ring, generating MurNAc-6-P. Is required for the utilization of anhMurNAc either imported from the medium or derived from its own cell wall murein, and thus plays a role in cell wall recycling.
  Evidence for the pathway: by sequence model
